Reaction: ethanolamine + 24:0-18:2-PS = 24:0-18:2-PE + L-serine
Mass and charge balanced.
Compounds:
- ethanolamine (MNXM218; chebi:57603), C2H8NO, charge 1, SMILES [NH3+]CCO
- 24:0-18:2-PS (MNXM32636; chebi:191368), C48H89NO10P, charge -1, SMILES CCCCC/C=C\C/C=C\CCCCCCCC(=O)O[C@H](COC(=O)CCCCCCCCCCCCCCCCCCCCCCC)COP(=O)([O-])OC[C@H]([NH3+])C(=O)[O-]
- 24:0-18:2-PE (MNXM32635; chebi:191353), C47H90NO8P, charge 0, SMILES CCCCC/C=C\C/C=C\CCCCCCCC(=O)O[C@H](COC(=O)CCCCCCCCCCCCCCCCCCCCCCC)COP(=O)([O-])OCC[NH3+]
- L-serine (MNXM737787; chebi:33384), C3H7NO3, charge 0, SMILES [NH3+][C@@H](CO)C(=O)[O-]

The same reaction in each source database:
- ModelSEED: L-Serine + 1-24:0-2-18:2-phosphatidylethanolamine = Aminoethanol + 1-24:0-2-18:2-phosphatidylserine

Names: L-serine-phosphatidylethanolamine phosphatidyltransferase; L-1-phosphatidylethanolamine:L-serine phosphatidyltransferase; PTDSS2 (gene name); RXN-1382.c.metaexp.CPD-8392_CPD-8409; phosphatidylserine synthase 2; serine-exchange enzyme II; RXN-1382.e.metaexp.CPD-8392_CPD-8409
EC numbers: 2.7.8.29 (L-serine-phosphatidylethanolamine phosphatidyltransferase)
Source identifiers: ModelSEED rxn23695, ModelSEED rxn37213
MetaNetX MNXR176708
